Pathway figure: Schema of the proposed mechanisms by which acetylcholine dilates the retinal arteriole in diabetic rats (A) and in diabetic rats treated with L-citrulline (B)
Paper: L-Citrulline ameliorates the attenuation of acetylcholine-induced vasodilation of retinal arterioles in diabetic rats. Asami Mori, et al. Heliyon. 2021 Mar;7(3):e06532. PMC8020426, F7

Caption: Schema of the proposed mechanisms by which acetylcholine dilates the retinal arteriole in diabetic rats (A) and in diabetic rats treated with L-citrulline (B). Acetylcholine dilates rat retinal arterioles through NO-dependent and NO-independent mechanisms. NO stimulates the arachidonic acid cascade/prostaglandin I2/cAMP signaling pathway and activates 4-aminopyridine-sensitive KV channels. Epoxyeicosatrienoic acids activates BKCa channels (; , , , ). These pathways contribute to the relaxation of vascular smooth muscle cells. The function of BKCa channels but not eNOS is impaired in the retinal arteriole of diabetic rat, so that acetylcholine and BMS-191011-induced retinal vasodilation responses in diabetic rats attenuated as compared with those in non-diabetic rats (, ). The activity and the expression of arginase, which metabolizes L-Arginine to L-ornithine, may be increased in diabetic rats, and the augmentation of arginase may be involve in dysfunction of retinal vasodilation in diabetes () (A). Long-term administration of L-citrulline suppresses the dysfunction of retinal vasodilation via activation of BKCa channels. L-Citrulline inhibits arginase activity (). And L-citrulline protects the high glucose-induced endothelial damages in human umbilical vein endothelial cells (). Therefore, decrease in arginase activity or protection of endothelial cells by L-citrulline may inhibit attenuation of retinal vasodilation response through BKCa channels activation in diabetic rats. And L-citrulline may protect BKCa channels directly, however the mechanisms are still unknown (B). AC; adenylyl cyclase, BKCa; BKCa channel, EETs; epoxyeicosatrienoic acids, eNOS; endothelial NO synthase, sGC; soluble guanylyl cyclase, Kv; 4-aminopyridine-sensitive voltage-gated K+ channel.
